Glycerophospholipid metabolism in Burkholderia mallei (strain SAVP1)

Class: Membrane lipid metabolism

Member: Glycerol-3-phosphate dehydrogenase [NAD(P)+], gene gpsA (BMASAVP1_A0177), UniProt A1UZX5, EC 1.1.1.94
  dihydroxyacetone phosphate + NADH + H(+) => sn-glycerol 3-phosphate + NAD(+) [RHEA:11092]
  dihydroxyacetone phosphate + NADPH + H(+) => sn-glycerol 3-phosphate + NADP(+) [RHEA:11096]
  Location: Cytoplasm
  Evidence for the pathway: by sequence model
